tRNA modification GTPase MnmE (gene MNME, UniProt A6L6E8, HMDBP13553)

Organism: Phocaeicola vulgatus ATCC 8482
EC: 3.6.-.-
Specific function: Exhibits a very high intrinsic GTPase hydrolysis rate. Involved in the addition of a carboxymethylaminomethyl (cmnm) group at the wobble position (U34) of certain tRNAs, forming tRNA-cmnm(5)s(2)U34.
Domains: MMR_HSR1 (PF01926), TrmE_N (PF10396), MnmE_helical (PF12631)

Associated metabolites:
Formyltetrahydrofolate

Gene Ontology:
Biological process: tRNA modification
Cellular component: cytoplasm
Molecular function: metal ion binding; GTPase activity; GTP binding

References:
PMID 17579514